Haiman2020 Functional enzyme states in the E.coli glycolytic proteome metabolic model (BioModels MODEL2012150003): FBP1 enzyme module reactions
Organism: Escherichia coli
4 reactions and 1 gene.

- E_FBP1 + D-Fructose-1-6-bisphosphate <-> E_FBP1_c_fdp in the cytosol. FBP11, encoded by b4232.
- E_FBP1_c_fdp <-> E_FBP1_c_f6p in the cytosol. FBP13, encoded by b4232.
- E_FBP1_c_f6p <-> E_FBP1_c_f6p + Phosphate in the cytosol. FBP14, encoded by b4232.
- E_FBP1_c_f6p <-> E_FBP1 + D-Fructose-6-phosphate in the cytosol. FBP12, encoded by b4232.